# hsa-miR-487b-5p
Organism: Homo sapiens
Identifier: MIMAT0026614

Regulation collected from pathway and interaction resources:
1. HNF4A (Hepatocyte nuclear factor 4-alpha) induces transcription of hsa-miR-487b-5p [TransmiR; PMID 23775631]